Huntington Disease
Organism: Homo sapiens
Source: DisGeNet, disease

Members (13):
- AIFM1, CNR1, DIABLO, FAAH, GDNF, HTT, IP6K2, MAOA, MAOB, OGG1, RCAN1, SLC29A1, SLC2A3